Organism: Homo sapiens
Assembly: Heteropentamer

Components:
1. RAD17 (Cell cycle checkpoint protein RAD17, UniProt O75943), 1 copy
2. RFC4 (Replication factor C subunit 4, UniProt P35249), 1 copy
3. RFC2 (Replication factor C subunit 2, UniProt P35250), 1 copy
4. RFC5 (Replication factor C subunit 5, UniProt P40937), 1 copy
5. RFC3 (Replication factor C subunit 3, UniProt P40938), 1 copy

Reactome: R-HSA-176353
hu.MAP: huMAP3_07313.1
Evidence: physical interaction evidence used in manual assertion (ECO:0000353); intact:EBI-15529089
References: PMID 15952889, PMID 14624239, PMID 35819203

Complex: DNA replication factor C complex, RAD17 variant
Complex Portal accession: CPX-7931
Also called: RSR complex; Activator 1 complex

DNA-dependent ATPase clamp-loader complex that uses the energy of ATP binding and hydrolysis to recruit the checkpoint clamp complex (CPX-1829) to the recessed 5' end of a dsDNA-ssDNA junction as part of a DNA damage checkpoint system..

Properties: RFC consists of five subunits in a spiral arrangement, each subunit being AAA+ family proteins, and the complex contains four ATP sites located at subunit interfaces. A cavity exists in the center of this protein spiral that accommodates double-stranded DNA. Conserved polar and positively charged residues line the cavity and interact with DNA. There is a gap between two subunits, RAD17 and RFC5, which may provide an exit path for single-stranded DNA from the central cavity.

Gene Ontology: ATP binding (GO:0005524); DNA clamp loader activity (GO:0003689); DNA replication checkpoint signaling (GO:0000076); Rad17 RFC-like complex (GO:0031389)